decamethylcyclopentasiloxane
Rattus norvegicus, Comparative Toxicogenomics Database, MeSH C114768

Decamethylcyclopentasiloxane results in decreased expression of mRNA:
- Prl (PMID 37551828)

Decamethylcyclopentasiloxane results in decreased expression of protein:
- Prl (PMID 37551828)

Effects on cell and tissue processes:
- decamethylcyclopentasiloxane affects estrogen metabolic process, in Plasma (PMID 37551828)
- [decamethylcyclopentasiloxane affects estrogen metabolic process] which results in increased abundance of Estradiol, in Plasma (PMID 37551828)
- decamethylcyclopentasiloxane affects estrous cycle, in Vagina (PMID 37551828)
- decamethylcyclopentasiloxane affects progesterone metabolic process, in Plasma (PMID 37551828)
- [decamethylcyclopentasiloxane affects progesterone metabolic process] which results in decreased abundance of Progesterone, in Plasma (PMID 37551828)
